A KEGG ortholog group

Pathways
ABC transporters (map02010)

Functional classification
KEGG Orthology (KO) > Brite Hierarchies > Protein families: signaling and cellular processes > Transporters
Transporters > ABC transporters, prokaryotic type > Metallic cation, iron-siderophore and vitamin B12 transporters > Energy-coupling factor transporter

The ortholog described above: energy-coupling factor transport system ATP-binding protein
KEGG ortholog K16786
Symbol: ecfA1
EC: 7.-.-.-

Genes in model organisms
Bacillus subtilis subsp. subtilis 168: cbiO
Synechocystis sp. PCC 6803: sll1623

Cross-references
COG: COG1122
TC: 3.A.1.25 3.A.1.26 3.A.1.28

References
Nelson KE et al. Evidence for lateral gene transfer between Archaea and bacteria from genome sequence of Thermotoga maritima. Nature 399:323-9 (1999) doi:10.1038/20601
Karpowich NK and Wang DN. Assembly and mechanism of a group II ECF transporter. Proc Natl Acad Sci U S A 110:2534-9 (2013) doi:10.1073/pnas.1217361110
